Type: protein
Organism: Homo sapiens

Curated causal relations that act on it:
1. A9/b1 integrin (complex: ITGB1, ITGA9) increases the expression of [this protein] (indirect).
  Evidence (PMID 24241034; Homo sapiens): Importantly, autocrine and paracrine interactions of α9β1 integrin and tenascin-C induced the expression of MMPs and IL-6 in synovial fibroblasts, as well as TNF-α and IL-1β in synovial macrophages.
2. Activated PSC (phenotype) up-regulates [this protein].
  Evidence (PMID 30996350; Homo sapiens, pancreatic cancer cell): [this protein] has been implicated in PDAC, and all its family members, like LIF, bind to receptor complexes containing GP130 to activate similar signal cascades, such as the STAT3 pathway. In our initial screens, [this protein] and IL11 were also found to be produced by PSCs
3. Calcineurin (complex: PPP3R1, PPP3CA) increases the expression of [this protein] (indirect).
  Evidence (PMID 18177723; Mus musculus): Interestingly, since IL-6 production by nerve-mediated skeletal muscle contraction has recently been shown to be partly dependent on the activation of the calcineurin pathway  The fact that IL-6 is produced not only by proliferating satellite cells but also by growing myofibers during hypertrophy
4. Degranulation (phenotype) up-regulates the quantity of [this protein] (indirect).
  Evidence (PMID 24232182; Homo sapiens, mast cell): Particularly, damage-activated mast cells almost instantly begin to secrete TNFa, histamine and tryptase and then initiate the de novo synthesis of other cytokines, such as interleukin (IL)6
5. S (Spike glycoprotein, Severe acute respiratory syndrome-related coronavirus) up-regulates the quantity of [this protein] (indirect).
  Evidence (PMID 17412287; Homo sapiens, macrophage): The ability of S-protein to induce TNF-a
6. SRF (Serum response factor) up-regulates [this protein].
  Evidence (PMID 22225874; Homo sapiens): Srf within myofibers modulates [this protein] and Cox2/Il4 expressions and, therefore, exerts a paracrine control of satellite cell proliferation and fusion, respectively, which in turn support skeletal muscle hypertrophy.
7. ANXA1 (Annexin A1) increases the expression of [this protein] by transcriptional regulation (indirect).
  Evidence (PMID 27426034; Mus musculus): Our study demonstrates that ANXA1 can be phosphorylated by PKC and is subsequently translocated to the nucleus of BV-2 microglial cells after OGD/R, resulting in the induction of pro-inflammatory cytokines. we set out to examine the relationship between the different subcellular distributions of ANXA1 and the upregulation of inflammatory cytokines. When BV-2 microglial cells were transfected with ANXA1-S27A constructs following by OGD/R treatment, the pro-inflammatory cytokines, IL-1β, IL-6, and TNF-α, were found to be expressed at lower levels than those of control groups
8. AP1 (complex: FOS, JUN) up-regulates [this protein] by transcriptional regulation (indirect).
  Evidence (PMID 20086235; Homo sapiens, macrophage): JNK phosphorylates proteins that are part of AP-1, in particular c-Jun and activating transcription factor 2 (ATF-2). With dominant-negative mutants, antisense RNA, inhibitors, and genetic ablation, it has been shown that JNK and c-Jun play a major role in IL-1–induced expression of genes encoding IL-6 and IL-8 and other IL-1–responsive genes
9. ATF2 (Cyclic AMP-dependent transcription factor ATF-2) up-regulates [this protein] by transcriptional regulation (indirect).
  Evidence (PMID 20086235; Homo sapiens, macrophage): JNK phosphorylates proteins that are part of AP-1, in particular c-Jun and activating transcription factor 2 (ATF-2). With dominant-negative mutants, antisense RNA, inhibitors, and genetic ablation, it has been shown that JNK and c-Jun play a major role in IL-1–induced expression of genes encoding IL-6 and IL-8 and other IL-1–responsive genes
10. IFNG (Interferon gamma) up-regulates the activity of [this protein] by transcriptional regulation (indirect).
  Evidence (PMID 9198002; Homo sapiens, keratinocyte cell line): IFN-gamma (10-50 ng/ml) induced IL-6 and IL-8 production dose dependently.
11. IL1B (Interleukin-1 beta) increases the expression of [this protein] by transcriptional regulation (indirect).
  Evidence (PMID 32446778; Homo sapiens; doi: 10.1016/j.cytogfr.2020.05.003): [this protein] (IL-6) deserves a more extensive discussion in view of its involvement in the coronavirus-induced cytokine storm. The production of this cytokine is increased by IL-1β and tumor necrosis factor (TNF- α)
12. IRF3 (Interferon regulatory factor 3) increases the expression of [this protein] by transcriptional regulation.
  Evidence (PMID 27337441; Mus musculus, macrophage): Recent reports show that in mice the microbiome, comprising commensal microorganisms that colonize body surfaces, promotes a partial and low-grade M1-like phenotype in macrophages throughout the body, including those in lymphoid organs (119, 120). This M1-like priming of macrophages induces chromatin remodeling with increased H3K4me3 marks at Ifnb, [this protein], and Tnf promoters, which is associated with increased binding of NF-κB p65, IRF3, and Pol II upon cell stimulation
13. NFATC1 (Nuclear factor of activated T-cells, cytoplasmic 1) increases the expression of [this protein] by transcriptional regulation.
  Evidence (PMID 17079331; Homo sapiens, smooth muscle): The calcineurin/nuclear factor of activated T cells (NFAT) signaling pathway has been found to play a role in regulating growth and differentiation in several cell types. However, the functional significance of NFAT in the vasculature is largely unclear. Here we show that NFATc1, NFATc3, and NFATc4 are expressed in human myometrial arteries.  Chronic inhibition of NFAT significantly reduced IL-6 production in intact myometrial arteries and inhibited cell proliferation in vascular smooth muscle cells cultured from explants from the same arteries.
14. NFATC2 (Nuclear factor of activated T-cells, cytoplasmic 2) increases the expression of [this protein] by transcriptional regulation.
  Evidence (PMID 17079331; Homo sapiens, smooth muscle): The calcineurin/nuclear factor of activated T cells (NFAT) signaling pathway has been found to play a role in regulating growth and differentiation in several cell types. However, the functional significance of NFAT in the vasculature is largely unclear. Here we show that NFATc1, NFATc3, and NFATc4 are expressed in human myometrial arteries.  Chronic inhibition of NFAT significantly reduced IL-6 production in intact myometrial arteries and inhibited cell proliferation in vascular smooth muscle cells cultured from explants from the same arteries.
15. NFATC3 (Nuclear factor of activated T-cells, cytoplasmic 3) increases the expression of [this protein] by transcriptional regulation.
  Evidence (PMID 17079331; Homo sapiens, smooth muscle): The calcineurin/nuclear factor of activated T cells (NFAT) signaling pathway has been found to play a role in regulating growth and differentiation in several cell types. However, the functional significance of NFAT in the vasculature is largely unclear. Here we show that NFATc1, NFATc3, and NFATc4 are expressed in human myometrial arteries.  Chronic inhibition of NFAT significantly reduced IL-6 production in intact myometrial arteries and inhibited cell proliferation in vascular smooth muscle cells cultured from explants from the same arteries.
16. NfKb-p65/p50 (complex: NFKB1, RELA) increases the expression of [this protein] by transcriptional regulation (indirect).
  Evidence (PMID 20219869; Homo sapiens, skeletal muscle): Once in the nucleus, NF-kB can induce the transcription of iNOS, TNF-alpha, and IL-1, which may then promote further NF-kB activation, as well as elevate the expression of other inflammatory mediators such as CCL2 and IL-6.
17. NfKb-p65/p50 (complex: NFKB1, RELA) up-regulates [this protein] by transcriptional regulation (indirect).
  Evidence (PMID 20086235; Homo sapiens, macrophage): Both NF-κBs bind to a conserved DNA motif (80) that is found in numerous IL-1–responsive genes, in particular the ones encoding IκBα (81), IL-6 (82), IL-8 (18, 83,84), monocyte chemoattractant protein 1 (MCP1) (28), and cyclooxygenase 2 (COX2)
18. PP2B (protein family: PPP3CB, PPP3CC, PPP3CA) increases the expression of [this protein] by transcriptional regulation (indirect).
  Evidence (PMID 18177723; Mus musculus; inferred from 70% family members): Interestingly, since IL-6 production by nerve-mediated skeletal muscle contraction has recently been shown to be partly dependent on the activation of the calcineurin pathway  The fact that IL-6 is produced not only by proliferating satellite cells but also by growing myofibers during hypertrophy
19. PPP3CA (Protein phosphatase 3 catalytic subunit alpha) increases the expression of [this protein] by transcriptional regulation (indirect).
  Evidence (PMID 18177723; Mus musculus): Interestingly, since IL-6 production by nerve-mediated skeletal muscle contraction has recently been shown to be partly dependent on the activation of the calcineurin pathway  The fact that IL-6 is produced not only by proliferating satellite cells but also by growing myofibers during hypertrophy
20. PPP3CB (Serine/threonine-protein phosphatase 2B catalytic subunit beta isoform) increases the expression of [this protein] by transcriptional regulation (indirect).
  Evidence (PMID 18177723; Mus musculus): Interestingly, since IL-6 production by nerve-mediated skeletal muscle contraction has recently been shown to be partly dependent on the activation of the calcineurin pathway  The fact that IL-6 is produced not only by proliferating satellite cells but also by growing myofibers during hypertrophy
21. PPP3CC (Serine/threonine-protein phosphatase 2B catalytic subunit gamma isoform) increases the expression of [this protein] by transcriptional regulation (indirect).
  Evidence (PMID 18177723; Mus musculus): Interestingly, since IL-6 production by nerve-mediated skeletal muscle contraction has recently been shown to be partly dependent on the activation of the calcineurin pathway  The fact that IL-6 is produced not only by proliferating satellite cells but also by growing myofibers during hypertrophy
22. RELA (Transcription factor p65) increases the expression of [this protein] by transcriptional regulation.
  Evidence (PMID 27337441; Mus musculus, macrophage): Recent reports show that in mice the microbiome, comprising commensal microorganisms that colonize body surfaces, promotes a partial and low-grade M1-like phenotype in macrophages throughout the body, including those in lymphoid organs (119, 120). This M1-like priming of macrophages induces chromatin remodeling with increased H3K4me3 marks at Ifnb, [this protein], and Tnf promoters, which is associated with increased binding of NF-κB p65, IRF3, and Pol II upon cell stimulation
  Evidence (PMID 17350185; Homo sapiens, A-549 cell): The IL-6 promoter was stimulated by NF-kB RelA protein.
23. TLR5 (Toll-like receptor 5) increases the expression of [this protein] by transcriptional regulation (indirect).
  Evidence (PMID 24709011; Homo sapiens): These studies demonstrate a novel function of Toll-like receptor-5 (TLR5) in a human multiple myeloma (MM) cell line, KMS28BM. These cells express high levels of both TLR5 mRNA and protein. When cells were treated with the specific TLR5 ligand flagellin, proliferation was increased, and the secretion of IgG λ antibody and the expression of the pro-inflammatory cytokine IL-6 were increased via NF-κB activation through PI3K/AKT and p38 signaling.
24. TNF (Tumor necrosis factor) increases the expression of [this protein] by transcriptional regulation (indirect).
  Evidence (PMID 32446778; Homo sapiens; doi: 10.1016/j.cytogfr.2020.05.003): [this protein] (IL-6) deserves a more extensive discussion in view of its involvement in the coronavirus-induced cytokine storm. The production of this cytokine is increased by IL-1β and tumor necrosis factor (TNF- α)
25. TP53 (Cellular tumor antigen p53) increases the expression of [this protein] by transcriptional regulation (indirect).
  Evidence (PMID 24737129; Homo sapiens, macrophage): We have identified a novel role for p53 that is specific to the regulation of several pro-inflammatory genes in human macrophages, including IL-6, IL-8 and CXCL1. Importantly, NF-κB co-activation is essential for this regulation
26. chloroquine (chemical) down-regulates the quantity of [this protein] (indirect).
  Evidence (PMID 32283152; Homo sapiens): Chloroquine inhibits the production and release of TNF and IL-6, which indicates that chloroquine may suppress the cytokine storm in patients infected with COVID-19.

Regulated entity: IL6
Identifier: P05231
Protein name: Interleukin-6